Chlorophyll biosynthesis in Gloeothece citriformis (strain PCC 7424) (Cyanothece sp. (strain PCC 7424))

Class: Porphyrin-containing compound metabolism

Member: Glutamyl-tRNA reductase, gene hemA (PCC7424_5179), UniProt B7KI42, EC 1.2.1.70
  (S)-4-amino-5-oxopentanoate + tRNA(Glu) + NADP(+) = L-glutamyl-tRNA(Glu) + NADPH + H(+) [RHEA:12344]
  Evidence for the pathway: by sequence model
Member: Glutamate-1-semialdehyde 2,1-aminomutase, gene hemL (PCC7424_2971), UniProt B7KA18, EC 5.4.3.8
  (S)-4-amino-5-oxopentanoate = 5-aminolevulinate [RHEA:14265]
  Cofactors: pyridoxal 5'-phosphate
  Location: Cytoplasm
  Evidence for the pathway: by sequence model
